Regulon: EutR regulon
Species: Mycobacterium sp. JLS
Database: RegPrecise 3
Biological process: Ethanolamine utilization
Effector: Ethanolamine
Regulator family: RpiR
Regulog: EutR - Mycobacteriaceae
Regulator type: Transcription factor
Size: 6 genes in 2 operons
Method: comparative genomics reconstruction; positions are relative to the first gene's start codon

Regulated operons:
- COG0121-eutR. Sites: TATGTCATGAATGTTTCAAG at -80 (score 4.9); TGTTTCAAGTTCTTTAAAAT at -69 (score 4.7). Genes: COG0121 (Mjls_0224): Predicted glutamine amidotransferase; eutR (Mjls_0225): Transcriptional regulator of ethanolamine utilization, RpiR family.
- eutB-eutT-PF04909-COG1982. Sites: ATTTTAAAGAACTTGAAACA at -66 (score 4.7); CTTGAAACATTCATGACATA at -55 (score 4.9). Genes: eutB (Mjls_0223): glutamine synthetase family protein; eutT (Mjls_0222): Ethanolamine permease, APC family; PF04909 (Mjls_0221): Amidohydrolase 2; COG1982 (Mjls_0220): Arginine/lysine/ornithine decarboxylases.
